A tailoring enzyme of natural product biosynthesis.

Organism: Streptomyces argillaceus
Cluster: mithramycin (MIBiG BGC0000247)
Cofactors: SAM
C-methyltransferase involved in the mithramycin biosynthesis pathway from Streptomyces argillaceus

Reaction 1: methylation. C-methylation in the mithramycin biosynthetic pathway.
  COC1C(O)=C(C(C)=O)C(=O)C2(OC3CC(OC4CC(OC5CC(C)(O)C(O)C(C)O5)C(O)C(C)O4)C(O)C(C)O3)C(=O)c3c(cc4cc(O)cc(O)c4c3O)CC12 => COC1C(O)=C(C(C)=O)C(=O)C2(OC3CC(OC4CC(OC5CC(C)(O)C(O)C(C)O5)C(O)C(C)O4)C(O)C(C)O3)C(=O)c3c(cc4cc(O)c(C)c(O)c4c3O)CC12 [intermediate]
  reaction SMARTS: [#6:1]-[#8:2]-[#6:3]1-[#6:58]2-[#6:12](-[#6:42](-[#6:44]3:[#6:55](-[#8:56]):[#6:54]4:[#6:47](:[#6:48]:[#6:49](:[#6:51]:[#6:52]:4-[#8:53])-[#8:50]):[#6:46]:[#6:45]:3-[#6:57]-2)=[#8:43])(-[#8:13]-[#6:14]2-[#8:41]-[#6:39](-[#6:40])-[#6:37](-[#8:38])-[#6:16](-[#8:17]-[#6:18]3-[#8:36]-[#6:34](-[#6:35])-[#6:32](-[#8:33])-[#6:20](-[#8:21]-[#6:22]4-[#8:31]-[#6:29](-[#6:30])-[#6:27](-[#8:28])-[#6:24](-[#8:26])(-[#6:25])-[#6:23]-4)-[#6:19]-3)-[#6:15]-2)-[#6:10](=[#8:11])-[#6:6](-[#6:7](=[#8:9])-[#6:8])=[#6:4]-1-[#8:5]>>[#6:1]-[#8:2]-[#6:3]1-[#6:58]2-[#6:12](-[#6:42](-[#6:44]3:[#6:55](-[#8:56]):[#6:54]4:[#6:47](:[#6:48]:[#6:49](:[#6:51](:[#6:52]:4-[#8:53])-[#6])-[#8:50]):[#6:46]:[#6:45]:3-[#6:57]-2)=[#8:43])(-[#8:13]-[#6:14]2-[#8:41]-[#6:39](-[#6:40])-[#6:37](-[#8:38])-[#6:16](-[#8:17]-[#6:18]3-[#8:36]-[#6:34](-[#6:35])-[#6:32](-[#8:33])-[#6:20](-[#8:21]-[#6:22]4-[#8:31]-[#6:29](-[#6:30])-[#6:27](-[#8:28])-[#6:24](-[#8:26])(-[#6:25])-[#6:23]-4)-[#6:19]-3)-[#6:15]-2)-[#6:10](=[#8:11])-[#6:6](-[#6:7](=[#8:9])-[#6:8])=[#6:4]-1-[#8:5]
  evidence: In vitro assay, Knock-out studies; doi:10.1074/jbc.275.5.3065

References: doi:10.1074/jbc.275.5.3065

The enzyme is MtmMII, C-methyltransferase (MITE MITE0000015; uniprot Q194P8, genpept CAK50790.1).